LDAH (Homo sapiens): relations recorded in Comparative Toxicogenomics Database

LDAH is affected by (-)-epigallocatechin 3-gallate [PMID 22079256]; 2,4,6-tribromophenol [PMID 31675489]; 2,4-dibromophenyl 2,4,6-tribromophenyl ether [PMID 31675489]; 3,3',5,5'-tetrabromobisphenol A [PMID 31675489]; Aflatoxin B2 alpha [PMID 30157460]; FR900359 [PMID 37730182]; aristolochic acid A [PMID 33212167]; benzo[a]pyrene [PMID 27901495]; benzo[a]pyrene diol epoxide I [PMID 26238291]; bisphenol A [PMID 31601247, 31675489]; cobalt dichloride [PMID 19376846]; copper(II) sulfate [PMID 19549813]; cyclosporin A [PMID 25562108]; decabromodiphenyl ether [PMID 31675489]; dicrotophos [PMID 28302478]; fulvestrant [PMID 31601247]; gallic acid [PMID 34408198]; hydrogen peroxide [PMID 18951874, 20044591]; methyl methanesulfonate [PMID 23649840]; ozone [PMID 35430440]; potassium chromate [PMID 22079256]; temozolomide [PMID 31758290]; urethane [PMID 28818685]; valproic acid [PMID 25064622, 25979313].